Glycerolipid metabolism in Rattus norvegicus (Rat)

Class: Lipid metabolism

Member: Diacylglycerol O-acyltransferase 1, gene Dgat1, UniProt Q9ERM3, EC 2.3.1.20, 2.3.1.76
  an acyl-CoA + a 1,2-diacyl-sn-glycerol => a triacyl-sn-glycerol + CoA [RHEA:10868]
  all-trans-retinol + an acyl-CoA => an all-trans-retinyl ester + CoA [RHEA:11488]
  2-(9Z-octadecenoyl)-glycerol + (9Z)-octadecenoyl-CoA => 1,2-di-(9Z-octadecenoyl)-sn-glycerol + CoA [RHEA:37911]
  1,2-di-(9Z-octadecenoyl)-sn-glycerol + (9Z)-octadecenoyl-CoA => 1,2,3-tri-(9Z-octadecenoyl)-glycerol + CoA [RHEA:38219]
  all-trans-retinol + hexadecanoyl-CoA => all-trans-retinyl hexadecanoate + CoA [RHEA:38175]
  1-O-(9Z-octadecenyl)-glycerol + (9Z)-octadecenoyl-CoA => 1-O-(9Z-octadecyl)-3-(9Z-octadecenoyl)-glycerol + CoA [RHEA:55340]
  1-O-(9Z-octadecyl)-3-(9Z-octadecenoyl)-glycerol + (9Z)-octadecenoyl-CoA => 1-O-(9Z-octadecenyl)-2,3-di-(9Z-octadecenoyl)glycerol + CoA [RHEA:55344]
  1-(9Z-octadecenoyl)-glycerol + (9Z)-octadecenoyl-CoA => 1,2-di-(9Z-octadecenoyl)-glycerol + CoA [RHEA:37915]
  1,2-di-(9Z-octadecenoyl)-glycerol + (9Z)-octadecenoate + H(+) => 1,2,3-tri-(9Z-octadecenoyl)-glycerol + H2O [RHEA:38379]
  1-octadecanoyl-2-(5Z,8Z,11Z,14Z-eicosatetraenoyl)-sn-glycerol + (9Z)-octadecenoyl-CoA => 1-octadecanoyl-2-(5Z,8Z,11Z,14Z)-eicosatetraenoyl-3-(9Z)-octadecenoyl-sn-glycerol + CoA [RHEA:38307]
  hexadecane-1,2-diol + 2 hexadecanoyl-CoA => 1,2-O,O-dihexadecanoyl-1,2-hexadecanediol + 2 CoA [RHEA:38211]
  hexadecane-1,2-diol + hexadecanoyl-CoA => 2-hydroxyhexadecyl hexadecanoate + CoA [RHEA:38171]
  2-(9Z-octadecenoyl)-glycerol + hexadecanoyl-CoA => 1-hexadecanoyl-2-(9Z-octadecenoyl)-sn-glycerol + CoA [RHEA:38071]
  1,2-di-(9Z-octadecenoyl)-sn-glycerol + hexadecanoyl-CoA => 1,2-di-(9Z)-octadecenoyl-3-hexadecanoyl-sn-glycerol + CoA [RHEA:38163]
  hexadecan-1-ol + hexadecanoyl-CoA => hexadecyl hexadecanoate + CoA [RHEA:38167]
  13-cis-retinol + hexadecanoyl-CoA => 13-cis-retinyl hexadecanoate + CoA [RHEA:55296]
  1,3-di-(9Z-octadecenoyl)-glycerol + (9Z)-octadecenoyl-CoA => 1,2,3-tri-(9Z-octadecenoyl)-glycerol + CoA [RHEA:38435]
  2,3-di-(9Z)-octadecenoyl-sn-glycerol + (9Z)-octadecenoyl-CoA => 1,2,3-tri-(9Z-octadecenoyl)-glycerol + CoA [RHEA:38439]
  Location: Endoplasmic reticulum membrane; Multi-pass membrane protein
  Function: Catalyzes the terminal and only committed step in triacylglycerol synthesis by using diacylglycerol and fatty acyl CoA as substrates. Highly expressed in epithelial cells of the small intestine and its activity is essential for the absorption of dietary fats. In liver, plays a role in esterifying exogenous fatty acids to glycerol, and is required to synthesize fat for storage (By similarity). Also present in female mammary glands, where it produces fat in the milk (By similarity). May be involved in VLDL (very low density lipoprotein) assembly (By similarity). In contrast to DGAT2 it is not essential for survival (By similarity). Functions as the major acyl-CoA retinol acyltransferase (ARAT) in the skin, where it acts to maintain retinoid homeostasis and prevent retinoid toxicity leading to skin and hair disorders (By similarity). Exhibits additional acyltransferase activities, includin acyl CoA:monoacylglycerol acyltransferase (MGAT), wax monoester and wax diester synthases (By similarity). Also able to use 1-monoalkylglycerol (1-MAkG) as an acyl acceptor for the synthesis of monoalkyl-monoacylglycerol (MAMAG) (By similarity).
Member: Diacylglycerol kinase alpha, gene Dgka, UniProt P51556, EC 2.7.1.107, 2.7.1.93
  a 1,2-diacyl-sn-glycerol + ATP => a 1,2-diacyl-sn-glycero-3-phosphate + ADP + H(+) [RHEA:10272] PMID:22627129
  a 1-O-alkyl-sn-glycerol + ATP => a 1-O-alkyl-sn-glycero-3-phosphate + ADP + H(+) [RHEA:16937] PMID:22627129
  1-O-alkyl-2-acyl-sn-glycerol + ATP => 1-O-alkyl-2-acyl-sn-glycero-3-phosphate + ADP + H(+) [RHEA:44072]
  1,2-dihexadecanoyl-sn-glycerol + ATP => 1,2-dihexadecanoyl-sn-glycero-3-phosphate + ADP + H(+) [RHEA:63324]
  1-hexadecanoyl-2-(9Z-octadecenoyl)-sn-glycerol + ATP => 1-hexadecanoyl-2-(9Z-octadecenoyl)-sn-glycero-3-phosphate + ADP + H(+) [RHEA:43416]
  2-(9Z-octadecenoyl)-glycerol + ATP => 2-(9Z-octadecenoyl)-sn-glycero-3-phosphate + ADP + H(+) [RHEA:63328]
  1,2-di-(9Z-octadecenoyl)-sn-glycerol + ATP => 1,2-di-(9Z-octadecenoyl)-sn-glycero-3-phosphate + ADP + H(+) [RHEA:40327] PMID:22627129
  1-octadecanoyl-2-(5Z,8Z,11Z,14Z-eicosatetraenoyl)-sn-glycerol + ATP => 1-octadecanoyl-2-(5Z,8Z,11Z,14Z-eicosatetraenoyl)-sn-glycero-3-phosphate + ADP + H(+) [RHEA:40323]
  1,2-didecanoyl-sn-glycerol + ATP => 1,2-didecanoyl-sn-glycero-3-phosphate + ADP + H(+) [RHEA:43428]
  1-O-hexadecyl-2-acetyl-sn-glycerol + ATP => 1-O-hexadecyl-2-acetyl-sn-glycero-3-phosphate + ADP + H(+) [RHEA:41676] PMID:22627129
  1-O-hexadecyl-2-(5Z,8Z,11Z,14Z-eicosatetraenoyl)-sn-glycerol + ATP => 1-O-hexadecyl-2-(5Z,8Z,11Z,14Z-eicosatetraenoyl)-sn-glycero-3-phosphate + ADP + H(+) [RHEA:40403]
  1-O-hexadecyl-2-(9Z-octadecenoyl)-sn-glycerol + ATP => 1-O-hexadecyl-2-(9Z-octadecenoyl)-sn-glycero-3-phosphate + ADP + H(+) [RHEA:40407]
  1-O-hexadecyl-sn-glycerol + ATP => 1-O-hexadecyl-sn-glycero-3-phosphate + ADP + H(+) [RHEA:41672] PMID:22627129
  Regulation: Stimulated by calcium and phosphatidylserine (By similarity). Activated by sphingosine (PubMed:22627129).
  Location: Cytoplasm, cytosol
  Function: Diacylglycerol kinase that converts diacylglycerol/DAG into phosphatidic acid/phosphatidate/PA and regulates the respective levels of these two bioactive lipids (PubMed:22627129). Thereby, acts as a central switch between the signaling pathways activated by these second messengers with different cellular targets and opposite effects in numerous biological processes (PubMed:22627129). Also plays an important role in the biosynthesis of complex lipids. Can also phosphorylate 1-alkyl-2-acylglycerol in vitro as efficiently as diacylglycerol provided it contains an arachidonoyl group (By similarity). Also involved in the production of alkyl-lysophosphatidic acid, another bioactive lipid, through the phosphorylation of 1-alkyl-2-acetyl glycerol (PubMed:22627129).
  Evidence for the pathway: curator inference (PMID:22627129)
Member: Diacylglycerol kinase beta, gene Dgkb, UniProt P49621, EC 2.7.1.107
  a 1,2-diacyl-sn-glycerol + ATP => a 1,2-diacyl-sn-glycero-3-phosphate + ADP + H(+) [RHEA:10272] PMID:23949095, PMID:7689223
  1-octadecanoyl-2-(9Z,12Z)-octadecadienoyl-sn-glycerol + ATP => 1-octadecanoyl-2-(9Z,12Z-octadecadienoyl)-sn-glycero-3-phosphate + ADP + H(+) [RHEA:40339] PMID:7689223
  1-octadecanoyl-2-(5Z,8Z,11Z,14Z-eicosatetraenoyl)-sn-glycerol + ATP => 1-octadecanoyl-2-(5Z,8Z,11Z,14Z-eicosatetraenoyl)-sn-glycero-3-phosphate + ADP + H(+) [RHEA:40323] PMID:7689223
  1,2-di-(9Z-octadecenoyl)-sn-glycerol + ATP => 1,2-di-(9Z-octadecenoyl)-sn-glycero-3-phosphate + ADP + H(+) [RHEA:40327] PMID:23949095, PMID:7689223
  1,2-didecanoyl-sn-glycerol + ATP => 1,2-didecanoyl-sn-glycero-3-phosphate + ADP + H(+) [RHEA:43428] PMID:7689223
  Regulation: Activated by calcium.
  Location: Postsynaptic cell membrane; Peripheral membrane protein. Cell membrane; Peripheral membrane protein. Cytoplasm
  Function: Diacylglycerol kinase that converts diacylglycerol/DAG into phosphatidic acid/phosphatidate/PA and regulates the respective levels of these two bioactive lipids (PubMed:23949095, PubMed:7689223). Thereby, acts as a central switch between the signaling pathways activated by these second messengers with different cellular targets and opposite effects in numerous biological processes (Probable). Has a higher activity with long-chain diacylglycerols like 1,2-di-(9Z-octadecenoyl)-sn-glycerol compared to 1,2-didecanoyl-sn-glycerol (PubMed:7689223). Specifically expressed in brain, it regulates neuron-specific morphological changes including neurite branching and neurite spine formation (By similarity).
  Evidence for the pathway: curator inference (PMID:7689223)
Member: Diacylglycerol kinase gamma, gene Dgkg, UniProt P49620, EC 2.7.1.107
  a 1,2-diacyl-sn-glycerol + ATP => a 1,2-diacyl-sn-glycero-3-phosphate + ADP + H(+) [RHEA:10272] PMID:7809169
  1,2-didecanoyl-sn-glycerol + ATP => 1,2-didecanoyl-sn-glycero-3-phosphate + ADP + H(+) [RHEA:43428] PMID:7809169
  1,2-di-(9Z-octadecenoyl)-sn-glycerol + ATP => 1,2-di-(9Z-octadecenoyl)-sn-glycero-3-phosphate + ADP + H(+) [RHEA:40327] PMID:7809169
  1-octadecanoyl-2-(9Z,12Z)-octadecadienoyl-sn-glycerol + ATP => 1-octadecanoyl-2-(9Z,12Z-octadecadienoyl)-sn-glycero-3-phosphate + ADP + H(+) [RHEA:40339] PMID:7809169
  1-octadecanoyl-2-(5Z,8Z,11Z,14Z-eicosatetraenoyl)-sn-glycerol + ATP => 1-octadecanoyl-2-(5Z,8Z,11Z,14Z-eicosatetraenoyl)-sn-glycero-3-phosphate + ADP + H(+) [RHEA:40323] PMID:7809169
  Regulation: The activity is calcium-dependent (PubMed:7809169). Requires phosphatidylserine for maximal activity (By similarity).
  Location: Membrane. Cytoplasm, cytosol. Cytoplasm, cytoskeleton
  Evidence for the pathway: curator inference (PMID:7809169)
Member: Diacylglycerol kinase iota, gene Dgki, UniProt F1MAB7, EC 2.7.1.107
  a 1,2-diacyl-sn-glycerol + ATP => a 1,2-diacyl-sn-glycero-3-phosphate + ADP + H(+) [RHEA:10272] PMID:15024004
  1,2-di-(9Z-octadecenoyl)-sn-glycerol + ATP => 1,2-di-(9Z-octadecenoyl)-sn-glycero-3-phosphate + ADP + H(+) [RHEA:40327] PMID:15024004
  1,2-di-(9Z-octadecenoyl)-sn-glycerol + ATP => 1,2-di-(9Z-octadecenoyl)-sn-glycero-3-phosphate + ADP + H(+) [RHEA:40327] PMID:15024004
  1-octadecanoyl-2-(9Z,12Z)-octadecadienoyl-sn-glycerol + ATP => 1-octadecanoyl-2-(9Z,12Z-octadecadienoyl)-sn-glycero-3-phosphate + ADP + H(+) [RHEA:40339] PMID:15024004
  1-octadecanoyl-2-(9Z,12Z)-octadecadienoyl-sn-glycerol + ATP => 1-octadecanoyl-2-(9Z,12Z-octadecadienoyl)-sn-glycero-3-phosphate + ADP + H(+) [RHEA:40339] PMID:15024004
  1-octadecanoyl-2-(5Z,8Z,11Z,14Z-eicosatetraenoyl)-sn-glycerol + ATP => 1-octadecanoyl-2-(5Z,8Z,11Z,14Z-eicosatetraenoyl)-sn-glycero-3-phosphate + ADP + H(+) [RHEA:40323] PMID:15024004
  1-octadecanoyl-2-(5Z,8Z,11Z,14Z-eicosatetraenoyl)-sn-glycerol + ATP => 1-octadecanoyl-2-(5Z,8Z,11Z,14Z-eicosatetraenoyl)-sn-glycero-3-phosphate + ADP + H(+) [RHEA:40323] PMID:15024004
  Regulation: Activated by phosphatidylserine.
  Location: Cell projection, axon. Cell projection, dendrite. Presynapse. Postsynapse. Postsynaptic density. Synaptic cell membrane. Cytoplasmic vesicle, secretory vesicle, synaptic vesicle membrane. Cytoplasm, cytosol. Nucleus. [Isoform 2]: Cytoplasm. [Isoform 3]: Cytoplasm
  Evidence for the pathway: experimental (PMID:15024004)
Member: Diacylglycerol kinase theta, gene Dgkq, UniProt D3ZEY4, EC 2.7.1.107, 2.7.1.93
  a 1,2-diacyl-sn-glycerol + ATP => a 1,2-diacyl-sn-glycero-3-phosphate + ADP + H(+) [RHEA:10272] PMID:15337525
  a 1-O-alkyl-sn-glycerol + ATP => a 1-O-alkyl-sn-glycero-3-phosphate + ADP + H(+) [RHEA:16937]
  1-O-alkyl-2-acyl-sn-glycerol + ATP => 1-O-alkyl-2-acyl-sn-glycero-3-phosphate + ADP + H(+) [RHEA:44072]
  1,2-di-(9Z-octadecenoyl)-sn-glycerol + ATP => 1,2-di-(9Z-octadecenoyl)-sn-glycero-3-phosphate + ADP + H(+) [RHEA:40327] PMID:15337525
  1-O-hexadecyl-sn-glycerol + ATP => 1-O-hexadecyl-sn-glycero-3-phosphate + ADP + H(+) [RHEA:41672]
  1-O-hexadecyl-2-acetyl-sn-glycerol + ATP => 1-O-hexadecyl-2-acetyl-sn-glycero-3-phosphate + ADP + H(+) [RHEA:41676]
  1-octadecanoyl-2-(5Z,8Z,11Z,14Z-eicosatetraenoyl)-sn-glycerol + ATP => 1-octadecanoyl-2-(5Z,8Z,11Z,14Z-eicosatetraenoyl)-sn-glycero-3-phosphate + ADP + H(+) [RHEA:40323]
  Regulation: Activated by phosphatidylserine.
  Location: Cytoplasm. Cytoplasm, cytosol. Cell membrane. Synapse. Cytoplasm, cytoskeleton. Nucleus. Nucleus speckle. Nucleus matrix
  Evidence for the pathway: experimental (PMID:15337525)
Member: Diacylglycerol kinase zeta, gene Dgkz, UniProt O08560, EC 2.7.1.107, 2.7.1.93
  a 1,2-diacyl-sn-glycerol + ATP => a 1,2-diacyl-sn-glycero-3-phosphate + ADP + H(+) [RHEA:10272]
  a 1-O-alkyl-sn-glycerol + ATP => a 1-O-alkyl-sn-glycero-3-phosphate + ADP + H(+) [RHEA:16937]
  1-O-alkyl-2-acyl-sn-glycerol + ATP => 1-O-alkyl-2-acyl-sn-glycero-3-phosphate + ADP + H(+) [RHEA:44072]
  1,2-didecanoyl-sn-glycerol + ATP => 1,2-didecanoyl-sn-glycero-3-phosphate + ADP + H(+) [RHEA:43428]
  1,2-ditetradecanoyl-sn-glycerol + ATP => 1,2-ditetradecanoyl-sn-glycero-3-phosphate + ADP + H(+) [RHEA:43444]
  1-hexadecanoyl-2-(9Z-octadecenoyl)-sn-glycerol + ATP => 1-hexadecanoyl-2-(9Z-octadecenoyl)-sn-glycero-3-phosphate + ADP + H(+) [RHEA:43416]
  1-hexadecanoyl-2-(5Z,8Z,11Z,14Z-eicosatetraenoyl)-sn-glycerol + ATP => 1-hexadecanoyl-2-(5Z,8Z,11Z,14Z-eicosatetraenoyl)-sn-glycero-3-phosphate + ADP + H(+) [RHEA:40335]
  1-octadecanoyl-2-(9Z-octadecenoyl)-sn-glycerol + ATP => 1-octadecanoyl-2-(9Z-octadecenoyl)-sn-glycero-3-phosphate + ADP + H(+) [RHEA:43424]
  1-octadecanoyl-2-(5Z,8Z,11Z,14Z-eicosatetraenoyl)-sn-glycerol + ATP => 1-octadecanoyl-2-(5Z,8Z,11Z,14Z-eicosatetraenoyl)-sn-glycero-3-phosphate + ADP + H(+) [RHEA:40323]
  1-octadecanoyl-2-(4Z,7Z,10Z,13Z,16Z,19Z-docosahexaenoyl)-sn-glycerol + ATP => 1-octadecanoyl-2-(4Z,7Z,10Z,13Z,16Z,19Z-docosahexaenoyl)-sn-glycero-3-phosphate + ADP + H(+) [RHEA:40359]
  1,2-di-(9Z-octadecenoyl)-sn-glycerol + ATP => 1,2-di-(9Z-octadecenoyl)-sn-glycero-3-phosphate + ADP + H(+) [RHEA:40327]
  1-(9Z-octadecenoyl)-2-hexadecanoyl-sn-glycerol + ATP => 1-(9Z)-octadecenoyl-2-hexadecanoyl-sn-glycero-3-phosphate + ADP + H(+) [RHEA:43420]
  1-eicosanoyl-2-(5Z,8Z,11Z,14Z)-eicosatetraenoyl-sn-glycerol + ATP => 1-eicosanoyl-2-(5Z,8Z,11Z,14Z)-eicosatetraenoyl-sn-glycero-3-phosphate + ADP + H(+) [RHEA:40331]
  1,2-di-(5Z,8Z,11Z,14Z)-eicosatetraenoyl-sn-glycerol + ATP => 1,2-di-(5Z,8Z,11Z,14Z)-eicosatetraenoyl-sn-glycero-3-phosphate + ADP + H(+) [RHEA:40351]
  1-O-hexadecyl-2-acetyl-sn-glycerol + ATP => 1-O-hexadecyl-2-acetyl-sn-glycero-3-phosphate + ADP + H(+) [RHEA:41676]
  1-O-hexadecyl-2-(5Z,8Z,11Z,14Z-eicosatetraenoyl)-sn-glycerol + ATP => 1-O-hexadecyl-2-(5Z,8Z,11Z,14Z-eicosatetraenoyl)-sn-glycero-3-phosphate + ADP + H(+) [RHEA:40403]
  1-O-hexadecyl-2-(9Z-octadecenoyl)-sn-glycerol + ATP => 1-O-hexadecyl-2-(9Z-octadecenoyl)-sn-glycero-3-phosphate + ADP + H(+) [RHEA:40407]
  1-O-hexadecyl-sn-glycerol + ATP => 1-O-hexadecyl-sn-glycero-3-phosphate + ADP + H(+) [RHEA:41672]
  Location: Nucleus. Cytoplasm, cytosol. Cell membrane. Cell projection, lamellipodium
  Evidence for the pathway: by similarity
